Reaction: BCCP-monomers + Octanoyl-ACP = ACP + a [lipoyl-carrier protein] N6-octanoyl-L-lysine
Not balanced or not checked.

The same reaction in each source database:
- ModelSEED: Octanoyl-ACP + BCCP-monomers = H+ + ACP + Octanoylated-domains

Names: lipoyl(octanoyl) transferase
EC numbers: 2.3.1.181 (lipoyl(octanoyl) transferase)
Source identifiers: ModelSEED rxn43400
MetaNetX MNXR185128
